Receptor: BCR
Organism: Homo sapiens
Protein name: Breakpoint cluster region protein

Ligands in cell-cell communication lists:
1. LGALS9 (Galectin-9): listed by ConnectomeDB2025; inferred from the human pair; PMID 30120235